Pathway: retinol metabolism
Organism: Balaenoptera acutorostrata (Common minke whale) (Balaena rostrata)

Class: Cofactor metabolism

Member: Cytochrome P450 1A1, gene CYP1A1, UniProt Q3LFU0, EC 1.14.14.1, 4.2.1.152
  an alcohol + oxidized [NADPH--hemoprotein reductase] + H2O + H(+) => an organic molecule + reduced [NADPH--hemoprotein reductase] + O2 [RHEA:17149]
  estrone + reduced [NADPH--hemoprotein reductase] + O2 => 2-hydroxyestrone + oxidized [NADPH--hemoprotein reductase] + H2O + H(+) [RHEA:47208]
  estrone + reduced [NADPH--hemoprotein reductase] + O2 => 4-hydroxyestrone + oxidized [NADPH--hemoprotein reductase] + H2O + H(+) [RHEA:47292]
  estrone + reduced [NADPH--hemoprotein reductase] + O2 => 6alpha-hydroxyestrone + oxidized [NADPH--hemoprotein reductase] + H2O + H(+) [RHEA:47308]
  estrone + reduced [NADPH--hemoprotein reductase] + O2 => 15alpha-hydroxyestrone + oxidized [NADPH--hemoprotein reductase] + H2O + H(+) [RHEA:47312]
  estrone + reduced [NADPH--hemoprotein reductase] + O2 => 16alpha-hydroxyestrone + oxidized [NADPH--hemoprotein reductase] + H2O + H(+) [RHEA:47204]
  17beta-estradiol + reduced [NADPH--hemoprotein reductase] + O2 => 2-hydroxy-17beta-estradiol + oxidized [NADPH--hemoprotein reductase] + H2O + H(+) [RHEA:47212]
  17beta-estradiol + reduced [NADPH--hemoprotein reductase] + O2 => 4-hydroxy-17beta-estradiol + oxidized [NADPH--hemoprotein reductase] + H2O + H(+) [RHEA:47280]
  17beta-estradiol + reduced [NADPH--hemoprotein reductase] + O2 => 6alpha-hydroxy-17beta-estradiol + oxidized [NADPH--hemoprotein reductase] + H2O + H(+) [RHEA:47284]
  17beta-estradiol + reduced [NADPH--hemoprotein reductase] + O2 => 7alpha-hydroxy-17beta-estradiol + oxidized [NADPH--hemoprotein reductase] + H2O + H(+) [RHEA:47288]
  17beta-estradiol + reduced [NADPH--hemoprotein reductase] + O2 => 15alpha-hydroxy-17beta-estradiol + oxidized [NADPH--hemoprotein reductase] + H2O + H(+) [RHEA:47276]
  (5Z,8Z,11Z)-eicosatrienoate + reduced [NADPH--hemoprotein reductase] + O2 => 19-hydroxy-(5Z,8Z,11Z)-eicosatrienoate + oxidized [NADPH--hemoprotein reductase] + H2O + H(+) [RHEA:50076]
  (5Z,8Z,11Z,14Z)-eicosatetraenoate + reduced [NADPH--hemoprotein reductase] + O2 => 16-hydroxy-(5Z,8Z,11Z,14Z)-eicosatetraenoate + oxidized [NADPH--hemoprotein reductase] + H2O + H(+) [RHEA:49972]
  (5Z,8Z,11Z,14Z)-eicosatetraenoate + reduced [NADPH--hemoprotein reductase] + O2 => 17-hydroxy-(5Z,8Z,11Z,14Z)-eicosatetraenoate + oxidized [NADPH--hemoprotein reductase] + H2O + H(+) [RHEA:49968]
  (5Z,8Z,11Z,14Z)-eicosatetraenoate + reduced [NADPH--hemoprotein reductase] + O2 => 18-hydroxy-(5Z,8Z,11Z,14Z)-eicosatetraenoate + oxidized [NADPH--hemoprotein reductase] + H2O + H(+) [RHEA:39811]
  (5Z,8Z,11Z,14Z)-eicosatetraenoate + reduced [NADPH--hemoprotein reductase] + O2 => 19-hydroxy-(5Z,8Z,11Z,14Z)-eicosatetraenoate + oxidized [NADPH--hemoprotein reductase] + H2O + H(+) [RHEA:39759]
  (5Z,8Z,11Z,14Z,17Z)-eicosapentaenoate + reduced [NADPH--hemoprotein reductase] + O2 => 19-hydroxy-(5Z,8Z,11Z,14Z,17Z)-eicosapentaenoate + oxidized [NADPH--hemoprotein reductase] + H2O + H(+) [RHEA:39787]
  (5Z,8Z,11Z,14Z)-eicosatetraenoate + reduced [NADPH--hemoprotein reductase] + O2 => (8R,9S)-epoxy-(5Z,11Z,14Z)-eicosatrienoate + oxidized [NADPH--hemoprotein reductase] + H2O + H(+) [RHEA:49884]
  (5Z,8Z,11Z,14Z)-eicosatetraenoate + reduced [NADPH--hemoprotein reductase] + O2 => (11R,12S)-epoxy-(5Z,8Z,14Z)-eicosatrienoate + oxidized [NADPH--hemoprotein reductase] + H2O + H(+) [RHEA:49880]
  (5Z,8Z,11Z,14Z)-eicosatetraenoate + reduced [NADPH--hemoprotein reductase] + O2 => (14S,15R)-epoxy-(5Z,8Z,11Z)-eicosatrienoate + oxidized [NADPH--hemoprotein reductase] + H2O + H(+) [RHEA:49856]
  (5Z,8Z,11Z,14Z)-eicosatetraenoate + reduced [NADPH--hemoprotein reductase] + O2 => (14R,15S)-epoxy-(5Z,8Z,11Z)-eicosatrienoate + oxidized [NADPH--hemoprotein reductase] + H2O + H(+) [RHEA:49860]
  (5Z,8Z,11Z,14Z,17Z)-eicosapentaenoate + reduced [NADPH--hemoprotein reductase] + O2 => (17R,18S)-epoxy-(5Z,8Z,11Z,14Z)-eicosatetraenoate + oxidized [NADPH--hemoprotein reductase] + H2O + H(+) [RHEA:39779]
  (4Z,7Z,10Z,13Z,16Z,19Z)-docosahexaenoate + reduced [NADPH--hemoprotein reductase] + O2 => (19S,20R)-epoxy-(4Z,7Z,10Z,13Z,16Z)-docosapentaenoate + oxidized [NADPH--hemoprotein reductase] + H2O + H(+) [RHEA:52124]
  (4Z,7Z,10Z,13Z,16Z,19Z)-docosahexaenoate + reduced [NADPH--hemoprotein reductase] + O2 => (19R,20S)-epoxy-(4Z,7Z,10Z,13Z,16Z)-docosapentaenoate + oxidized [NADPH--hemoprotein reductase] + H2O + H(+) [RHEA:52120]
  all-trans-retinol + reduced [NADPH--hemoprotein reductase] + O2 => all-trans-retinal + oxidized [NADPH--hemoprotein reductase] + 2 H2O + H(+) [RHEA:42092]
  all-trans-retinal + reduced [NADPH--hemoprotein reductase] + O2 => all-trans-retinoate + oxidized [NADPH--hemoprotein reductase] + H2O + 2 H(+) [RHEA:42088]
  (13S)-hydroperoxy-(9Z,11E)-octadecadienoate => 13-oxo-(9Z,11E)-octadecadienoate + H2O [RHEA:48716]
  (12S)-hydroperoxy-(5Z,8Z,10E,14Z)-eicosatetraenoate => 12-oxo-(5Z,8Z,10E,14Z)-eicosatetraenoate + H2O [RHEA:37947]
  (15S)-hydroperoxy-(5Z,8Z,11Z,13E)-eicosatetraenoate => 15-oxo-(5Z,8Z,11Z,13E)-eicosatetraenoate + H2O [RHEA:48636]
  (5S)-hydroperoxy-(6E,8Z,11Z,14Z)-eicosatetraenoate => 5-oxo-(6E,8Z,11Z,14Z)-eicosatetraenoate + H2O [RHEA:48632]
  Cofactors: heme
  Location: Endoplasmic reticulum membrane; Peripheral membrane protein. Mitochondrion inner membrane; Peripheral membrane protein. Microsome membrane; Peripheral membrane protein. Cytoplasm
  Evidence for the pathway: by similarity
Member: Cytochrome P450 1A2, gene CYP1A2, UniProt Q3LFT9, EC 1.14.14.1, 4.2.1.152
  an organic molecule + reduced [NADPH--hemoprotein reductase] + O2 => an alcohol + oxidized [NADPH--hemoprotein reductase] + H2O + H(+) [RHEA:17149]
  17beta-estradiol + reduced [NADPH--hemoprotein reductase] + O2 => 2-hydroxy-17beta-estradiol + oxidized [NADPH--hemoprotein reductase] + H2O + H(+) [RHEA:47212]
  17beta-estradiol + reduced [NADPH--hemoprotein reductase] + O2 => 4-hydroxy-17beta-estradiol + oxidized [NADPH--hemoprotein reductase] + H2O + H(+) [RHEA:47280]
  estrone + reduced [NADPH--hemoprotein reductase] + O2 => 2-hydroxyestrone + oxidized [NADPH--hemoprotein reductase] + H2O + H(+) [RHEA:47208]
  estrone + reduced [NADPH--hemoprotein reductase] + O2 => 4-hydroxyestrone + oxidized [NADPH--hemoprotein reductase] + H2O + H(+) [RHEA:47292]
  cholesterol + reduced [NADPH--hemoprotein reductase] + O2 => 25-hydroxycholesterol + oxidized [NADPH--hemoprotein reductase] + H2O + H(+) [RHEA:50256]
  all-trans-retinol + reduced [NADPH--hemoprotein reductase] + O2 => all-trans-retinal + oxidized [NADPH--hemoprotein reductase] + 2 H2O + H(+) [RHEA:42092]
  all-trans-retinal + reduced [NADPH--hemoprotein reductase] + O2 => all-trans-retinoate + oxidized [NADPH--hemoprotein reductase] + H2O + 2 H(+) [RHEA:42088]
  (5Z,8Z,11Z,14Z)-eicosatetraenoate + reduced [NADPH--hemoprotein reductase] + O2 => (14R,15S)-epoxy-(5Z,8Z,11Z)-eicosatrienoate + oxidized [NADPH--hemoprotein reductase] + H2O + H(+) [RHEA:49860]
  (5Z,8Z,11Z,14Z)-eicosatetraenoate + reduced [NADPH--hemoprotein reductase] + O2 => (14S,15R)-epoxy-(5Z,8Z,11Z)-eicosatrienoate + oxidized [NADPH--hemoprotein reductase] + H2O + H(+) [RHEA:49856]
  (5Z,8Z,11Z,14Z,17Z)-eicosapentaenoate + reduced [NADPH--hemoprotein reductase] + O2 => (17R,18S)-epoxy-(5Z,8Z,11Z,14Z)-eicosatetraenoate + oxidized [NADPH--hemoprotein reductase] + H2O + H(+) [RHEA:39779]
  (4Z,7Z,10Z,13Z,16Z,19Z)-docosahexaenoate + reduced [NADPH--hemoprotein reductase] + O2 => (19R,20S)-epoxy-(4Z,7Z,10Z,13Z,16Z)-docosapentaenoate + oxidized [NADPH--hemoprotein reductase] + H2O + H(+) [RHEA:52120]
  (5S)-hydroperoxy-(6E,8Z,11Z,14Z)-eicosatetraenoate => 5-oxo-(6E,8Z,11Z,14Z)-eicosatetraenoate + H2O [RHEA:48632]
  (12S)-hydroperoxy-(5Z,8Z,10E,14Z)-eicosatetraenoate => 12-oxo-(5Z,8Z,10E,14Z)-eicosatetraenoate + H2O [RHEA:37947]
  (15S)-hydroperoxy-(5Z,8Z,11Z,13E)-eicosatetraenoate => 15-oxo-(5Z,8Z,11Z,13E)-eicosatetraenoate + H2O [RHEA:48636]
  (13S)-hydroperoxy-(9Z,11E)-octadecadienoate => 13-oxo-(9Z,11E)-octadecadienoate + H2O [RHEA:48716]
  (5Z,8Z,11Z,14Z)-eicosatetraenoate + reduced [NADPH--hemoprotein reductase] + O2 => 13-hydroxy-(5Z,8Z,11Z,14Z)-eicosatetraenoate + oxidized [NADPH--hemoprotein reductase] + H2O + H(+) [RHEA:52292]
  (5Z,8Z,11Z,14Z)-eicosatetraenoate + reduced [NADPH--hemoprotein reductase] + O2 => 19-hydroxy-(5Z,8Z,11Z,14Z)-eicosatetraenoate + oxidized [NADPH--hemoprotein reductase] + H2O + H(+) [RHEA:39759]
  (9Z,12Z)-octadecadienoate + reduced [NADPH--hemoprotein reductase] + O2 => 11-hydroxy-(9Z,12Z)-octadecadienoate + oxidized [NADPH--hemoprotein reductase] + H2O + H(+) [RHEA:52284]
  Cofactors: heme
  Location: Endoplasmic reticulum membrane; Peripheral membrane protein. Microsome membrane; Peripheral membrane protein
  Function: A cytochrome P450 monooxygenase involved in the metabolism of various endogenous substrates, including fatty acids, steroid hormones and vitamins. Mechanistically, uses molecular oxygen inserting one oxygen atom into a substrate, and reducing the second into a water molecule, with two electrons provided by NADPH via cytochrome P450 reductase (NADPH--hemoprotein reductase). Catalyzes the hydroxylation of carbon-hydrogen bonds. Exhibits high catalytic activity for the formation of hydroxyestrogens from estrone (E1) and 17beta-estradiol (E2), namely 2-hydroxy E1 and E2. Metabolizes cholesterol toward 25-hydroxycholesterol, a physiological regulator of cellular cholesterol homeostasis. May act as a major enzyme for all-trans retinoic acid biosynthesis in the liver. Catalyzes two successive oxidative transformation of all-trans retinol to all-trans retinal and then to the active form all-trans retinoic acid. Primarily catalyzes stereoselective epoxidation of the last double bond of polyunsaturated fatty acids (PUFA), displaying a strong preference for the (R,S) stereoisomer. Catalyzes bisallylic hydroxylation and omega-1 hydroxylation of PUFA. May also participate in eicosanoids metabolism by converting hydroperoxide species into oxo metabolites (lipoxygenase-like reaction, NADPH-independent). Plays a role in the oxidative metabolism of xenobiotics. Catalyzes the N-hydroxylation of heterocyclic amines and the O-deethylation of phenacetin. Metabolizes caffeine via N3-demethylation.
  Evidence for the pathway: by similarity
